Type: protein
Organism: Homo sapiens

Curated causal relations that act on it:
1. PRKCB (Protein kinase C beta type) up-regulates the quantity of [this protein] by phosphorylation at Thr135 (HMSPTTCtLRKHKTN), Thr141 (CTLRKHKtNRKPRTP).
  Evidence (PMID 22633971; Homo sapiens): PKCbeta increased the level of overexpressed [this protein], but PKC alpha, delta and zeta did not have any significant effects. Thr135 and Thr141 in [this protein] can be phosphorylated by PKCβ, and Thr135 is important for regulating the protein stability of [this protein] by PKCs.
2. DLX2 (Homeobox protein DLX-2) down-regulates the activity of [this protein] by binding.
  Evidence (PMID 9111364; Mus musculus; 2): We demonstrate that dimerization by Msx and Dlx proteins is mediated through their homeodomains and that the residues required for this interaction correspond to those necessary for DNA binding. Unlike most other known examples of homeoprotein interactions, association of Msx and Dlx proteins does not promote cooperative DNA binding; instead, dimerization and DNA binding are mutually exclusive activities. Msx proteins act as transcriptional repressors and Dlx proteins act as activators, while in combination, Msx and Dlx proteins counteract each other's transcriptional activities.
3. DLX5 (Homeobox protein DLX-5) down-regulates the activity of [this protein] by binding.
  Evidence (PMID 9111364; Mus musculus, neuronal cell line; 2): We demonstrate that dimerization by Msx and Dlx proteins is mediated through their homeodomains and that the residues required for this interaction correspond to those necessary for DNA binding. Unlike most other known examples of homeoprotein interactions, association of Msx and Dlx proteins does not promote cooperative DNA binding; instead, dimerization and DNA binding are mutually exclusive activities. Msx proteins act as transcriptional repressors and Dlx proteins act as activators, while in combination, Msx and Dlx proteins counteract each other's transcriptional activities.
4. FBXW2 (F-box/WD repeat-containing protein 2) destabilizes [this protein] by binding.
  Evidence (PMID 31548378; Homo sapiens, HEK-293 cell): Mechanistic studies revealed that [this protein] is a new substrate of SCFFBXW2 E3 ubiquitin ligase. Taken together, our combined results showed that [this protein] is a substrate of the SCFFBXW2 E3 ligase, which ubiquitylates it and targets it for proteasome degradation.
5. Cullin 1-RBX1-Skp1 (complex: RBX1, SKP1, CUL1) destabilizes [this protein] by polyubiquitination.
  Evidence (PMID 31548378; Homo sapiens, HEK-293 cell): Mechanistic studies revealed that [this protein] is a new substrate of SCFFBXW2 E3 ubiquitin ligase. Taken together, our combined results showed that [this protein] is a substrate of the SCFFBXW2 E3 ligase, which ubiquitylates it and targets it for proteasome degradation.
6. TBX22 (T-box transcription factor TBX22) represses the expression of [this protein] by transcriptional regulation.
  Evidence (PMID 20033915; Gallus gallus, UMNSAH/DF-1 cell): the main function of TBX22 as shown in misexpression experiments is to decrease proliferation. We subsequently uncovered three targets of TBX22, DLX5, [this protein], and TBX22 itself. All are downregulated in the presence of viral-derived hTBX22.

Regulated entity: MSX2
Identifier: P35548
Protein name: Homeobox protein MSX-2